MNXR100143: Glycine hydroxymethyltransferase

Reaction: glycine + 4-(trimethylamino)butanal = (3S)-3-hydroxy-N(6),N(6),N(6)-trimethyl-L-lysine
Mass and charge balanced.
EC numbers: 4.1.2.-

The same reaction in each source database:
- BiGG GHMT3 (Glycine hydroxymethyltransferase): Glycine + 4-Trimethylammoniobutanal = H+ + 3-Hydroxy-N6,N6,N6-trimethyl-L-lysine
- BiGG GHMT3m (Glycine hydroxymethyltransferase, mitochondrial): Glycine + 4-Trimethylammoniobutanal = H+ + 3-Hydroxy-N6,N6,N6-trimethyl-L-lysine
- BiGG HTMLA_m (3-hydroxy-trimethyl lysine aldolase): Glycine + 4-Trimethylammoniobutanal = 3-Hydroxy-N6,N6,N6-trimethyl-L-lysine
- KEGG R03284: 4-Trimethylammoniobutanal + Glycine <=> (3S)-3-Hydroxy-N6,N6,N6-trimethyl-L-lysine
- MetaCyc RXN-9896: 3-hydroxy-N6,N6,N6-trimethyl-L-lysine => 4-trimethylammoniobutanal + glycine
- Rhea 79695: (3S)-3-hydroxy-N(6),N(6),N(6)-trimethyl-L-lysine = 4-(trimethylamino)butanal + glycine
- ModelSEED rxn02351 (R03284): Glycine + 4-Trimethylammoniobutanal = 3-Hydroxy-N6,N6,N6-trimethyl-L-lysine
- VMH GHMT3: h + 3-Hydroxy-N6,N6,N6-trimethyl-L-lysine => Glycine + 4-trimethylammoniobutanal
- VMH GHMT3m: h + 3-Hydroxy-N6,N6,N6-trimethyl-L-lysine => Glycine + 4-trimethylammoniobutanal
